Ortholog: integration host factor subunit alpha
KEGG ortholog K04764
Symbol: ihfA, himA

Functional classification:
* KEGG Orthology (KO) > Brite Hierarchies > Protein families: genetic information processing > DNA replication proteins
* KEGG Orthology (KO) > Brite Hierarchies > Protein families: genetic information processing > Chromosome and associated proteins
* KEGG Orthology (KO) > Brite Hierarchies > Protein families: genetic information processing > DNA repair and recombination proteins
* DNA replication proteins > Prokaryotic type > DNA Replication Initiation Factors > Initiation factors (bacterial)
* Chromosome and associated proteins > Prokaryotic type > Nucleoid associated proteins > IHF (integration host factor)
* DNA repair and recombination proteins > Prokaryotic type > DSBR (double strand breaks repair) > NHEJ (non-homologous end-joining) > SHDIR (short-homology-dependent illegitimate recombination) > Facilitator

Genes in model organisms:
* Escherichia coli K-12 MG1655: ihfA
* Pseudomonas aeruginosa PAO1: himA

Cross-references:
* COG: COG0776

References:
* Ragonese H et al. The F plasmid-encoded TraM protein stimulates relaxosome-mediated cleavage at oriT through an interaction with TraI. Mol Microbiol 63:1173-84 (2007) doi:10.1111/j.1365-2958.2006.05576.x
* Dame RT. The role of nucleoid-associated proteins in the organization and compaction of bacterial chromatin. Mol Microbiol 56:858-70 (2005) doi:10.1111/j.1365-2958.2005.04598.x
